Data on one enzyme class from the literature (BRENDA) (part 2 of 2)
Reaction: Hydrolyses Xaa-Pro-/- bonds to release unblocked, N-terminal dipeptides from substrates including Ala-Pro-/-p-nitroanilide and (sequentially) Tyr-Pro-/-Phe-Pro-/-Gly-Pro-/-Ile
Substrates and products in Lactobacillus delbrueckii: L-Ala-L-Pro-4-nitroanilide + H2O -> L-Ala-L-Pro + 4-nitroaniline [Meyer-Barton 1993]; Gly-Pro 4-nitroanilide + H2O -> Gly-Pro + 4-nitroaniline [Miyakawa 1991]; Gly-Pro-p-nitroanilide + H2O -> Gly-Pro + p-nitroaniline [Donkor 2007]
Activators (+) in Lactobacillus delbrueckii: 2-mercaptoethanol (weak activation) [Miyakawa 1991]; cysteine (weak activation) [Miyakawa 1991]; dithiothreitol (weak activation) [Miyakawa 1991]
Inhibitors (-) in Lactobacillus delbrueckii: 3,4-dichloroisocoumarin [Meyer-Barton 1993]; Cu2+ [Bockelmann 1991, Miyakawa 1991]; diisopropylfluorophosphate [Bockelmann 1991, Miyakawa 1991]; Hg2+ [Bockelmann 1991, Miyakawa 1991]; Zn2+ [Bockelmann 1991]; Fe2+ [Miyakawa 1991]; Fe3+ [Miyakawa 1991]; PCMB [Miyakawa 1991]
Subunits in Lactobacillus delbrueckii: x * 95000, SDS-PAGE [Meyer-Barton 1993]; dimer (2 * 95000, SDS-PAGE) [Bockelmann 1991]; trimer (3 * 90000, SDS-PAGE) [Miyakawa 1991]
Molecular weight in Lactobacillus delbrueckii: 88450 Da (calculation from nucleotide sequence analysis) [Meyer-Barton 1993]; 95000 Da (x * 95000, SDS-PAGE) [Meyer-Barton 1993]; 95000 Da (2 * 95000, SDS-PAGE) [Bockelmann 1991]; 90000 Da (3 * 90000, SDS-PAGE) [Miyakawa 1991]; 270000 Da (gel filtration) [Miyakawa 1991]
pH optimum in Lactobacillus delbrueckii: 7 [Meyer-Barton 1993]; 6.5 [Bockelmann 1991, Miyakawa 1991]
Temperature optimum in Lactobacillus delbrueckii: 46 °C [Meyer-Barton 1993]; 45 °C [Bockelmann 1991]; 50 °C [Miyakawa 1991]
Substrates and products in Latilactobacillus sakei: Arg-Pro 4-nitroanilide + H2O -> Arg-Pro + 4-nitroaniline (60.5% of the activity with Gly-Pro-7-amido-4-methylcoumarin) [Sanz 2001]; Gly-Pro 4-nitroanilide + H2O -> Gly-Pro + 4-nitroaniline (25.5% of the activity with Gly-Pro-7-amido-4-methylcoumarin) [Sanz 2001]; Gly-Pro-7-amido-4-methylcoumarin + H2O -> Gly-Pro + 7-amino-4-methylcoumarin [Sanz 2001]; Gly-Pro-Ala + H2O -> Gly-Pro + Ala [Sanz 2001]; L-Ala-L-Pro-4-nitroanilide + H2O -> L-Ala-L-Pro + 4-nitroaniline (best substrate) [Sanz 2001]; Lys-Ala-7-amido-4-methylcoumarin + H2O -> Lys-Ala + 7-amino-4-methylcoumarin (9.9% of the activity with Gly-Pro-7-amido-4-methylcoumarin) [Sanz 2001]; maximal activity with Pro in the N-penultimate position [Sanz 2001]; Tyr-Pro-Phe + H2O -> Tyr-Pro + Phe [Sanz 2001]
Metals and ions in Latilactobacillus sakei: not a metalloenzyme [Sanz 2001]
Inhibitors (-) in Latilactobacillus sakei: 3,4-dichloroisocoumarin (1.0 mM, complete inhibition) [Sanz 2001]; Cu2+ (1 mM CuCl2, 69% inhibition) [Sanz 2001]; Hg2+ (1 mM HgCl2, 78% inhibition) [Sanz 2001]; phenylmethylsulfonyl fluoride (1 mM, 43% inhibition) [Sanz 2001]; Zn2+ (0.1 mM, 50% inhibition) [Sanz 2001]
KM in Latilactobacillus sakei: 0.029 mM for Gly-Pro-7-amido-4-methylcoumarin (pH 7.5, 37°C) [Sanz 2001]; 0.05 mM for Ala-Pro-4-nitroanilide (pH 7.5, 37°C) [Sanz 2001]; 0.088 mM for Lys-Ala-7-amido-4-methylcoumarin (pH 7.5, 37°C) [Sanz 2001]; 0.192 mM for Gly-Pro-4-nitroanilide (pH 7.5, 37°C) [Sanz 2001]
Specific activity in Latilactobacillus sakei: 236.5 µmol/min/mg [Sanz 2001]
Subunits in Latilactobacillus sakei: dimer (2 * 88000, SDS-PAGE) [Sanz 2001]
Molecular weight in Latilactobacillus sakei: 88000 Da (2 * 88000, SDS-PAGE) [Sanz 2001]; 170000 Da (gel filtration) [Sanz 2001]
pH optimum in Latilactobacillus sakei: 7.5 [Sanz 2001]
Temperature optimum in Latilactobacillus sakei: 55 °C [Sanz 2001]
Temperature range in Latilactobacillus sakei: 20-65 °C (about 30% of maximal activity at 20°C and at 65°C, hydrolysis of Gly-Pro-7-amido-4-methylcoumarin) [Sanz 2001]; 35-60 °C (35°C: about 50% of maximal activity, 60°C: about 30% of maximal activity, hydrolysis of Gly-Pro-7-amido-4-methylcoumarin) [Sanz 2001]
Substrates and products in Lactobacillus gasseri: the enzyme is likely a serine proteinase [Miyabe 2015]; Pro-Phe-Pro-Gly-Pro-Ile + H2O -> Pro-Phe + Pro-Gly-Pro-Ile [Miyabe 2015]; Tyr-Pro-Phe-Pro-Gly-Pro-Ile + H2O -> Tyr-Pro + Phe-Pro-Gly-Pro-Ile (i.e. BCM-7, beta-casomorphin 7) [Miyabe 2015]
Metals and ions in Lactobacillus gasseri: no significant effect by Ca2+ at 1 mM [Miyabe 2015]
Activators (+) in Lactobacillus gasseri: EDTA (slight activation at 1.0 mM) [Miyabe 2015]; no significant effect by 2-mercaptoethanol at 1 mM [Miyabe 2015]
Inhibitors (-) in Lactobacillus gasseri: Co2+ (slight inhibition at 0.1-1.0 mM) [Miyabe 2015]; Cu2+ (85% inhibition at 1 mM) [Miyabe 2015]; diisopropylfluorophosphate (87% inhibition at 1 mM) [Miyabe 2015]; Diprotin A [Miyabe 2015]; Hg2+ (98% inhibition at 1 mM) [Miyabe 2015]; Mg2+ (slight inhibition at 0.1-1.0 mM) [Miyabe 2015]; no significant effect by 2-mercaptoethanol at 1 mM [Miyabe 2015]; Phenylmethylsulfonylfluoride (88.5% inhibition at 1 mM) [Miyabe 2015]; Zn2+ (56% inhibition at 1 mM) [Miyabe 2015]
IC50 in Lactobacillus gasseri: 0.0244 mM for Diprotin A (pH 7.0, 55°C, recombinant enzyme) [Miyabe 2015]
Subunits in Lactobacillus gasseri: dimer (2 * 82000, SDS-PAGE) [Miyabe 2015]
Molecular weight in Lactobacillus gasseri: 173000 Da (gel filtration) [Miyabe 2015]
pH optimum in Lactobacillus gasseri: 7 (assay at) [Miyabe 2015]
Temperature optimum in Lactobacillus gasseri: 55 °C (assay at) [Miyabe 2015]
Purification in Lactobacillus gasseri: native enzyme 265fold in a seven step process, i.e, two steps of anion exchange chromatography, adsorption and hydrophobic interaction chromatography, two steps of gel filtration, and heparin affinity chromatography [Miyabe 2015]
Substrates and products in Lacticaseibacillus casei: Gly-Pro-7-amido-4-methylcoumarin + H2O -> Gly-Pro + 7-amino-4-methylcoumarin [Habibi-Najafi 1994]; Gly-Pro-p-nitroanilide + H2O -> Gly-Pro + p-nitroaniline [Donkor 2007]
Inhibitors (-) in Lacticaseibacillus casei: Cu2+ (weak) [Habibi-Najafi 1994]; diisopropylfluorophosphate [Habibi-Najafi 1994]; Fe3+ (weak) [Habibi-Najafi 1994]; Hg2+ [Habibi-Najafi 1994]; phenylmethylsulfonyl fluoride [Habibi-Najafi 1994]
KM in Lacticaseibacillus casei: 0.2 mM for Gly-Pro-7-amido-4-methylcoumarin [Habibi-Najafi 1994]
Specific activity in Lacticaseibacillus casei: 71.12 µmol/min/mg [Habibi-Najafi 1994]
Subunits in Lacticaseibacillus casei: x * 79000, native PAGE and SDS-PAGE [Habibi-Najafi 1994]
Molecular weight in Lacticaseibacillus casei: 79000 Da (x * 79000, native PAGE and SDS-PAGE) [Habibi-Najafi 1994]
pH optimum in Lacticaseibacillus casei: 7 (and a second optimum at pH 9.5) [Habibi-Najafi 1994]; 9.5 (and a second pH-optimum at pH 7.0) [Habibi-Najafi 1994]; 7 [El Abboudi 1992]
Temperature optimum in Lacticaseibacillus casei: 50 °C [Habibi-Najafi 1994]; 45 °C [El Abboudi 1992]
Temperature range in Lacticaseibacillus casei: 20-55 °C (20°C: about 30% of activity maximum, 55°C: about 40% of activity maximum) [Habibi-Najafi 1994]
pH stability in Lacticaseibacillus casei: 5.5-9 (12 h, stable) [Habibi-Najafi 1994]
Substrates and products in Streptococcus mutans: Gly-Pro-4-nitroanilide + H2O -> Gly-Pro + 4-nitroaniline [De 2016]
Inhibitors (-) in Streptococcus mutans: Co2+ (0.1 mM, 83% residual activity) [De 2016]; Diprotin A [De 2016]; o-phenanthroline (10 mM, 50% residual activity) [De 2016]; PMSF (1 mM, 37% residual activity) [De 2016]; saxagliptin (inhibitor of human enzyme) [De 2016]; SDS (35 mM, no residual activity) [De 2016]; Zn2+ (0.1 mM, 57% residual activity) [De 2016]
Ki in Streptococcus mutans: 0.0167 mM for Diprotin A (pH 7.5, 37°C) [De 2016]; 0.129 mM for saxagliptin (pH 7.5, 37°C) [De 2016]
KM in Streptococcus mutans: 0.089 mM for Gly-Pro-4-nitroanilide (pH 7.5, 37°C) [De 2016]
Specific activity in Streptococcus mutans: 1070 µmol/min/mg (pH 7.5, 37°C) [De 2016]
pH optimum in Streptococcus mutans: 9 [De 2016]
Temperature optimum in Streptococcus mutans: 30-35 °C [De 2016]
Storage in Streptococcus mutans: -20°C, repeated freezing and thawing, 66% residaul activity [De 2016]; -80°C, 3 months, 74% residual activity [De 2016]; 4°C, 10 times diluted enzyme, 24 h, loss of activity [De 2016]
Cloning in Streptococcus mutans: expression in Lactococcus lactis [De 2016]
Purification in Streptococcus mutans: both native and recombinant protein [De 2016]
Inhibitors (-) in Fructilactobacillus sanfranciscensis: 1,10-phenanthroline (competitive) [Gallo 2005]; 3,4-dichloroisocoumarin (competitive) [Gallo 2005]; Hg2+ [Gallo 2005]; Mn2+ [Gallo 2005]; p-chloromercuribenzoate (competitive) [Gallo 2005]; Zn2+ [Gallo 2005]
Subunits in Fructilactobacillus sanfranciscensis: monomer (1 * 49200-56000, SDS-PAGE) [Gallo 2005]
pH optimum in Fructilactobacillus sanfranciscensis: 6 [Gallo 2005]
Temperature optimum in Fructilactobacillus sanfranciscensis: 30 °C [Gallo 2005]
Purification in Fructilactobacillus sanfranciscensis: partial [Gallo 2005]
Substrates and products in Ustilago maydis: Gly-L-Pro 4-nitroanilide + H2O -> Gly-L-Pro + 4-nitroaniline (16% of the activity with L-Ala-L-Pro 4-nitroanilide) [Juarez-Montiel 2014]; L-Ala-L-Pro 4-nitroanilide + H2O -> L-Ala-L-Pro + 4-nitroaniline [Juarez-Montiel 2014]; L-Arg-L-Pro 4-nitroanilide + H2O -> L-Arg-L-Pro + 4-nitroaniline (13.6% of the activity with L-Ala-L-Pro 4-nitroanilide) [Juarez-Montiel 2014]
Inhibitors (-) in Ustilago maydis: pefabloc (1 mM, 35% residual activity) [Juarez-Montiel 2014]; PMSF (1 mM, 8.4% residual activity) [Juarez-Montiel 2014]
Subunits in Ustilago maydis: x * 125000, SDS-PAGE of recombinant protein [Juarez-Montiel 2014]
Molecular weight in Ustilago maydis: 125000 Da (x * 125000, SDS-PAGE of recombinant protein) [Juarez-Montiel 2014]
pH optimum in Ustilago maydis: 7 [Juarez-Montiel 2014]
Temperature optimum in Ustilago maydis: 35 °C [Juarez-Montiel 2014]
Thermal stability in Ustilago maydis: 5-40 °C (stable for 60 min) [Juarez-Montiel 2014]
Cloning in Ustilago maydis: expression in Pichia pastoris [Juarez-Montiel 2014]
Substrates and products in Lactococcus lactis ssp. lactis: Gly-Pro-4-nitroanilide + H2O -> Gly + Pro-4-nitroanilide [Uestuen-Aytekin 2016]
Inhibitors (-) in Lactococcus lactis ssp. lactis: chloroform (reduced the enzyme activity during purification) [Uestuen-Aytekin 2016]; EDTA (reduces the enzyme activity during purification) [Uestuen-Aytekin 2016]; SDS (reduces the enzyme activity during purification) [Uestuen-Aytekin 2016]; Triton X-100 (reduces the enzyme activity during purification) [Uestuen-Aytekin 2016]
Localisation in Lactococcus lactis ssp. lactis: intracellular [Uestuen-Aytekin 2016]
pH optimum in Lactococcus lactis ssp. lactis: 8 (assay at) [Uestuen-Aytekin 2016]
Thermal stability in Lactococcus lactis ssp. lactis: 45-65 °C (the enzyme is thermolabile during purification) [Uestuen-Aytekin 2016]
Purification in Lactococcus lactis ssp. lactis: native enzyme, comparison of the effects of several cell disruption methods on the activity of PepX, detailed overview. Statistical optimization methods are performed for two cavitation methods, hydrodynamic (high-pressure homogenization) and acoustic (sonication), to determine the more appropriate disruption method. Two level factorial design (2FI), with the parameters of number of cycles and pressure, and Box-Behnken design (BBD), with the parameters of cycle, sonication time, and power, are used for the optimization of the high-pressure homogenization and sonication methods, respectively. In addition, disruption methods, consisting of lysozyme, bead milling, heat treatment, freeze-thawing, liquid nitrogen, EDTA, Triton-X, SDS, chloroform, and antibiotics, are performed and compared with the high-pressure homogenization and sonication methods. The optimized values of high-pressure homogenization are one cycle at 130 MPa providing activity of 114.47 mU/ml, while sonication afforded an activity of 145.09 mU/ml at 28 min with 91% power and three cycles [Uestuen-Aytekin 2016]
Application in Lactococcus lactis ssp. lactis: synthesis (comparison of the effects of cell disruption methods on the activity of PepX. The optimized values of high-pressure homogenization are one cycle at 130 MPa providing activity of 114.47 mU/ml, while sonication gives an activity of 145.09 mU/ml at 28 min with 91% power and three cycles) [Uestuen-Aytekin 2016]
Substrates and products in Aspergillus oryzae: Ala-Ala 4-nitroanilide + H2O -> Ala-Ala + 4-nitroaniline [Tachi 1992]; Arg-Pro 4-nitroanilide + H2O -> Arg-Pro + 4-nitroaniline (best substrate) [Tachi 1992]; Gly-Pro 4-nitroanilide + H2O -> Gly-Pro + 4-nitroaniline [Tachi 1992]
Inhibitors (-) in Aspergillus oryzae: diisopropylfluorophosphate [Tachi 1992]
KM in Aspergillus oryzae: 0.55 mM for Gly-Pro 4-nitroanilide [Tachi 1992]
Subunits in Aspergillus oryzae: dimer (2 * 145000, SDS-PAGE) [Tachi 1992]
Molecular weight in Aspergillus oryzae: 145000 Da (2 * 145000, SDS-PAGE) [Tachi 1992]; 280000 Da (gel filtration) [Tachi 1992]
pH optimum in Aspergillus oryzae: 7-7.5 (hydrolysis of Gly-Pro 4-nitroanilide) [Tachi 1992]
pI in Aspergillus oryzae: 4.2 [Tachi 1992]
pH stability in Aspergillus oryzae: 3-9 (10 min, stable) [Tachi 1992]
Substrates and products in Lactobacillus helveticus ATCC 12046: L-Ala-L-Pro 4-nitroanilide + H2O -> L-Ala-L-Pro + 4-nitroaniline [Stressler 2014]; L-Ala-L-Pro-L-Arg + H2O -> L-Ala-L-Pro + L-Arg [Stressler 2014]; L-Ala-L-Pro-L-Ser + H2O -> L-Ala-L-Pro + L-Ser [Stressler 2014]; L-Ala-L-Pro-L-Tyr + H2O -> L-Ala-L-Pro + L-Tyr [Stressler 2014]; no substrate inhibition is determined [Stressler 2014]; VYPFPGPIPN + H2O -> ? (substrate opioid precursor peptide, which is released during casein hydrolysis) [Stressler 2019]; Ala-Pro-4-nitroanilide + H2O -> Ala-Pro + 4-nitroaniline [STressler 2014]; Ala-Pro-Arg + H2O -> Ala-Pro + Arg [STressler 2014]; Arg-Pro-Ala + H2O -> Arg-Pro + Ala [STressler 2014]; Ser-Pro-Ala + H2O -> Ser-Pro + Ala [STressler 2014]; Tyr-Pro-Ala + H2O -> Tyr-Pro + Ala [STressler 2014]
Substrates and products in Lactobacillus acidophilus: Gly-Pro-p-nitroanilide + H2O -> Gly-Pro + p-nitroaniline [Donkor 2007]
Inhibitors (-) in Lactobacillus acidophilus: Cu2+ [Bockelmann 1991]; diisopropylfluorophosphate [Bockelmann 1991]; Hg2+ [Bockelmann 1991]; Zn2+ [Bockelmann 1991]
pH optimum in Lactobacillus acidophilus: 6.5 [Bockelmann 1991]
Temperature optimum in Lactobacillus acidophilus: 45 °C [Bockelmann 1991]
Substrates and products in Lactococcus cremoris / Lactococcus lactis subsp. lactis: Arg-Pro-4-nitroanilide + H2O -> Arg-Pro + 4-nitroaniline [Perez-Gutman 2004]
Localisation in Lactococcus cremoris / Lactococcus lactis subsp. lactis: cytoplasm (improvement of fermentation conditions for the production of the enzyme) [Perez-Gutman 2004]; membrane (improvement of fermentation conditions for the production of the enzyme) [Perez-Gutman 2004]
pH optimum in Lactobacillus delbrueckii subsp. lactis: 7 [Meyer 1987]
pI in Lactobacillus delbrueckii subsp. lactis: 4.5 [Meyer 1987]
pH stability in Lactobacillus delbrueckii subsp. lactis: 5 (unstable below, the enzyme from Streptococcus thermophilus is more rapidly denatured than the enzyme from Lactobacillus lactis) [Meyer 1987]
Thermal stability in Lactobacillus delbrueckii subsp. lactis: the enzyme from Streptococcus thermophilus is more sensitive to heat than the corresponding enzyme from Lactobacillus lactis [Meyer 1987]
Substrates and products in Lactobacillus helveticus ATCC 120460: Gly-L-Pro 4-nitroanilide + H2O -> Gly-L-Pro + 4-nitroaniline (6% of the activity with L-Ala-L-Pro-4-nitroanilide) [Stressler 2013]; L-Ala-L-Pro 4-nitroanilide + H2O -> L-Ala-L-Pro + 4-nitroaniline [Stressler 2013]; L-Arg-L-Pro 4-nitroanilide + H2O -> L-Arg-L-Pro + 4-nitroaniline (59% of the activity with L-Ala-L-Pro-4-nitroanilide) [Stressler 2013]
Substrates and products in Lactobacillus helveticus 53/7: Arg-Pro 4-nitroanilide + H2O -> Arg-Pro + 4-nitroaniline [Vesanto 1995]; Gly-Pro 4-nitroanilide + H2O -> Gly-Pro + 4-nitroaniline [Vesanto 1995]
Substrates and products in Bifidobacterium animalis subsp. lactis / Bifidobacterium longum: Gly-Pro-p-nitroanilide + H2O -> Gly-Pro + p-nitroaniline [Donkor 2007]
Substrates and products in Lactobacillus helveticus CNRZ 32: no activity with Ala-Leu-Ala [Khalid 1990]
Substrates and products in Lactococcus lactis P8-2-47: beta-casomorphin + H2O -> ? (product: main split products: Tyr-Pro and Phe-Pro) [Kiefer-Partsch 1989]
Substrates and products in Lactococcus lactis subsp. cremoris: beta-casomorphin + H2O -> ? (product: main split products: Tyr-Pro and Phe-Pro) [Kiefer-Partsch 1989]
Substrates and products in Lactococcus lactis NCDO 763: beta-casomorphin + H2O -> ? (Tyr-Pro-Phe-Pro-Gly-Pro-Ile; product: the hydrolysis of the tripeptide Gly-Pro-Ile is slower) [Zevaco 1990]
Substrates and products in Lacticaseibacillus casei LLG: Gly-Pro-7-amido-4-methylcoumarin + H2O -> Gly-Pro + 7-amino-4-methylcoumarin [Habibi-Najafi 1994]
Substrates and products in Lactobacillus delbrueckii LBU-147: Gly-Pro 4-nitroanilide + H2O -> Gly-Pro + 4-nitroaniline [Miyakawa 1991]
Substrates and products in Bifidobacterium animalis subsp. lactis B94 / Bifidobacterium longum BI 536 / Lacticaseibacillus casei L26 / Lactobacillus acidophilus L10 / Lactobacillus acidophilus La 4962: Gly-Pro-p-nitroanilide + H2O -> Gly-Pro + p-nitroaniline [Donkor 2007]
Substrates and products in Lacticaseibacillus casei Lc 279: Gly-Pro-p-nitroanilide + H2O -> Gly-Pro + p-nitroaniline [Donkor 2007]
Substrates and products in Streptococcus thermophilus St 1342: Gly-Pro-p-nitroanilide + H2O -> Gly-Pro + p-nitroaniline [Donkor 2007]
Substrates and products in Streptococcus mutans ATCC 700610: Gly-Pro-4-nitroanilide + H2O -> Gly-Pro + 4-nitroaniline [De 2016]
Substrates and products in Lactobacillus gasseri ATCC 33323: the enzyme is likely a serine proteinase [Miyabe 2015]
Substrates and products in Lactococcus lactis ssp. lactis NRRL B-1821: Gly-Pro-4-nitroanilide + H2O -> Gly + Pro-4-nitroanilide [Uestuen-Aytekin 2016]

Substrates and products in Lactobacillus gasseri me-284: the enzyme is likely a serine proteinase [Miyabe 2015]

Enzyme: EC 3.4.14.11: Xaa-Pro dipeptidyl-peptidase.
Protein in Lactobacillus delbrueckii: ssp. lactis DSM7290 [Meyer-Barton 1993]; subsp. bulgaricus [Bockelmann 1991]; bulgaricus LBU-147 [Miyakawa 1991]; ssp. bulgaricus (Lb 1466) [Donkor 2007]
Names used in Lactobacillus delbrueckii: X-prolyl-dipeptidyl aminopeptidase [Donkor 2007]
Protein in Latilactobacillus sakei: studied in [Sanz 2001]
Protein in Lactobacillus gasseri: studied in [Miyabe 2015]
Names used in Lactobacillus gasseri: LGAS_0712 [Miyabe 2015]; see also EC 3.4.13.9 [Miyabe 2015]; X-prolyl-dipeptidyl aminopeptidase [Miyabe 2015]
Protein in Lacticaseibacillus casei: LLG; subsp. casei [Habibi-Najafi 1994]; UL26; UL21; subsp. casei [El Abboudi 1992]; Lc 279 [Donkor 2007]
Names used in Lacticaseibacillus casei: X-prolyl-dipeptidyl aminopeptidase [Donkor 2007]
Protein in Streptococcus mutans: pepX (Q8DVS2) [De 2016]
Protein in Fructilactobacillus sanfranciscensis: studied in [Gallo 2005]
Names used in Fructilactobacillus sanfranciscensis: PepX [Gallo 2005]; prolyl dipeptidyl aminopeptidase [Gallo 2005]
Protein in Ustilago maydis: studied in [Juarez-Montiel 2014]
Names used in Ustilago maydis: DAP [Juarez-Montiel 2014]
Protein in Lactococcus lactis ssp. lactis: A0A1V0NIQ5 [Uestuen-Aytekin 2016]
Names used in Lactococcus lactis ssp. lactis: PepX [Uestuen-Aytekin 2016]; X-prolyl dipeptidyl aminopeptidase [Uestuen-Aytekin 2016]
Protein in Aspergillus oryzae: studied in [Tachi 1992]
Protein in Lactobacillus helveticus ATCC 12046: pepX (S4TJ23) [Stressler 2014, Stressler 2015, Braun 2017, Stressler 2019, STressler 2014]
Protein in Lactobacillus acidophilus: studied in [Bockelmann 1991, Donkor 2007]
Names used in Lactobacillus acidophilus: X-prolyl-dipeptidyl aminopeptidase [Donkor 2007]
Protein in Lactococcus cremoris / Lactococcus lactis subsp. lactis: studied in [Perez-Gutman 2004]
Names used in Lactococcus cremoris / Lactococcus lactis subsp. lactis: PepXP [Perez-Gutman 2004]; X-prolyl-dipeptidyl aminopeptidase [Perez-Gutman 2004]
Protein in Lactobacillus delbrueckii subsp. lactis: studied in [Meyer 1987, Gatti 2004]
Protein in Lactobacillus helveticus ATCC 120460: pepX (S4TJ23) [Stressler 2013]
Protein in Lactobacillus helveticus 53/7: studied in [Vesanto 1995]
Protein in Bifidobacterium animalis subsp. lactis / Bifidobacterium longum: studied in [Donkor 2007]
Names used in Bifidobacterium animalis subsp. lactis / Bifidobacterium longum: X-prolyl-dipeptidyl aminopeptidase [Donkor 2007]
Protein in Lactobacillus helveticus CNRZ 32: CNRZ 32 [Khalid 1990]
Protein in Lactococcus lactis P8-2-47: P8-2-47 [Kiefer-Partsch 1989]
Protein in Lactococcus lactis subsp. cremoris: subsp. cremoris [Kiefer-Partsch 1989, Yan 1992]
Protein in Lactococcus lactis NCDO 763: NCDO 763 [Chich 1995a, Zevaco 1990]
Protein in Lacticaseibacillus casei LLG: LLG [Habibi-Najafi 1994]
Protein in Lactobacillus delbrueckii LBU-147: bulgaricus LBU-147 [Miyakawa 1991]
Protein in Bifidobacterium animalis subsp. lactis B94 / Bifidobacterium longum BI 536 / Lacticaseibacillus casei L26 / Lactobacillus acidophilus L10 / Lactobacillus acidophilus La 4962: studied in [Donkor 2007]
Protein in Lacticaseibacillus casei Lc 279: Lc 279 [Donkor 2007]
Protein in Streptococcus thermophilus St 1342: St 1342 [Donkor 2007]
Protein in Streptococcus mutans ATCC 700610: pepX (Q8DVS2) [De 2016]
Protein in Lactobacillus gasseri ATCC 33323: studied in [Miyabe 2015]
Protein in Lactococcus lactis ssp. lactis NRRL B-1821: A0A1V0NIQ5 [Uestuen-Aytekin 2016]
Protein in Streptococcus thermophilus ACA-DC 4: ACA-DC 4 [Tsakalidou 1997]
Protein in Lactococcus lactis nTR: nTR [Yan 1992]
Protein in Lactobacillus helveticus LHE-511: LHE-511 [Miyakawa 1994]
Protein in Lactococcus lactis H1: H1 [Lloyd 1991]
Protein in Lacticaseibacillus casei UL21: UL21 [El Abboudi 1992]
Protein in Lacticaseibacillus casei UL26: UL26 [El Abboudi 1992]
Protein in Fructilactobacillus sanfranciscensis CB1: studied in [Gallo 2005]
Protein in Lactobacillus delbrueckii subsp. bulgaricus: studied in [Gatti 2004]
Protein in Streptococcus thermophilus LMD-9: pepX (Q03J44) [Hafeez 2019]

References:
[Khalid 1990] Khalid, N.M.; Marth, E.H. Purification and partial characterization of a prolyl-dipeptidyl aminopeptidase from Lactobacillus helveticus CNRZ 32 (1990), Appl. Environ. Microbiol., 56, 381-388.
[Tsakalidou 1997] Tsakalidou, E.; Anastasiou, R.; Papadimitriou, K.; Manopoulou, E.; Kalantzopoulos, G. Purification and characterisation of an intracellular X-prolyl-dipeptidyl aminopeptidase from Streptococus thermophilus ACA-DC 4 (1997), J. Biotechnol., 59, 203-211.
[Kiefer-Partsch 1989] Kiefer-Partsch, B.; Bockelmann, W.; Geis, A.; Teuber, M. Purification of an X-prolyl-dipeptidyl aminopeptidase from the cell wall proteolytic system of Lactococcus lactis subsp. Cremoris (1989), Appl. Microbiol. Biotechnol., 31, 75-78.
[Yan 1992] Yan, T.R.; Ho, S.C.; Hou, C.L. Catalytic properties of X-prolyl dipeptidyl aminopeptidase from Lactococcus lactis subsp. cremoris nTR (1992), Biosci. Biotechnol. Biochem., 56, 704-707.
[Chich 1995a] Chich, J.F.; Rigolet, P.; Nardi, M.; Gripon, J.C.; Ribadeau-Dumas, B.; Brunie, S. Purification, crystallization, and preliminary X-ray analysis of PepX, an X-prolyl dipeptidyl aminopeptidase from Lactococcus lactis (1995), Proteins Struct. Funct. Genet., 23, 278-281.
[Habibi-Najafi 1994] Habibi-Najafi, M.B.; Lee, B.H. Purification and characterization of X-prolyl dipeptidyl peptidase from Lactobacillus casei subsp. casei LLG (1994), Appl. Microbiol. Biotechnol., 42, 280-286.
[Zevaco 1990] Zevaco, C.; Monnet, V.; Gripon, J.C. Intracellular X-prolyl dipeptidyl peptidase from Lactococcus lactis spp. lactis: purification and properties (1990), J. Appl. Bacteriol., 68, 357-366.
[Miyakawa 1994] Miyakawa, H.; Hashimoto, I.; Nakamura, T.; Ishibashi, N.; Shimamura, S.; Igoshi, K. Purification and characterization of an X-prolyl dipeptidyl aminopeptidase from Lactobacillus helveticus LHE-511 (1994), Milchwissenschaft, 49, 670-673.
[Lloyd 1991] Lloyd, R.J.; Pritchard, G.G Characterization of X-prolyl dipeptidyl aminopeptidase from Lactococcus lactis subsp. Lactis (1991), J. Gen. Microbiol., 137, 49-55.
[Meyer-Barton 1993] Meyer-Barton, E.C.; Klein, J.R.; Imam, M.; Plapp, R. Cloning and sequence analysis of the X-prolyl-dipeptidyl-aminopeptidase gene (pepX) from Lactobacillus delbruckii ssp. lactis DSM7290 (1993), Appl. Microbiol. Biotechnol., 40, 82-89.
[Tachi 1992] Tachi, H.; Ito, H.; Ichishima, E. An X-prolyl dipeptidyl-aminopeptidase from Aspergillus oryzae (1992), Phytochemistry, 31, 3707-3709.
[Vesanto 1995] Vesanto, E.; Savijoki, K.; Rantanen, T.; Steele, J.L.; Palva, A. An X-prolyl dipeptidyl aminopeptidase (pepX) gene from Lactobacillus helveticus (1995), Microbiology, 141, 3067-3075.
[El Abboudi 1992] El Abboudi, M.; El Soda, M.; Pandian, S.; Simard, R.E.; Olson, N.F. Purification of X-prolyl dipeptidyl aminopeptidase from Lactobacillus casei subspecies (1992), Int. J. Food Microbiol., 15, 87-98.
[Bockelmann 1991] Bockelmann, W.; Fobker, M.; Teuber, M. Purification and characterization of the X-prolyl-dipeptidyl-aminopeptidase from Lactobacillus delbrueckii subsp. bulgaricus and Lactobacillus acidophilus (1991), Int. Dairy J., 1, 51-66.
[Miyakawa 1991] Miyakawa, H.; Kobayashi, S.; Shimamura, S.; Tomita, M. purification and characterization of an X-prolyl dipeptidyl aminopeptidase from Lactobacillus delbrueckii ssp. bulgaricus LBU-147 (1991), J. Dairy Sci., 74, 2375-2381.
[Meyer 1987] Meyer, J.; Jordi, R. Purification and characterization of X-prolyl-dipeptidyl-aminopeptidase from Lactobacillus lactis and from Streptococcus thermophilus (1987), J. Dairy Sci., 70, 738-745.
[Sanz 2001] Sanz, Y.; Toldra, F. Purification and characterization of an X-prolyl-dipeptidyl peptidase from Lactobacillus sakei (2001), Appl. Environ. Microbiol., 67, 1815-1820.
[Gallo 2005] Gallo, G.; De Angelis, M.; McSweeney, P.L.; Corbo, M.R.; Gobbetti, M. Partial purification and characterization of an X-prolyl dipeptidyl aminopeptidase from Lactobacillus sanfranciscensis CB1 (2005), Food Chem., 91, 535-544.
[Gatti 2004] Gatti, M.; Fornasari, M.E.; Lazzi, C.; Mucchetti, G.; Neviani, E. Peptidase activity in various species of dairy thermophilic lactobacilli (2004), J. Appl. Microbiol., 96, 223-229.
[Perez-Gutman 2004] Perez-Gutman, A.E.; Cruz y Victoria, T.; Cruz-Camarillo, R.; Hernandez-Sanchez, H. Improvement of fermentation conditions for the production of X-prolyl-dipeptidyl aminopeptidase from Lactococcus lactis (2004), World J. Microbiol. Biotechnol., 20, 413-417.
[Donkor 2007] Donkor, O.N.; Henriksson, A.; Vasiljevic, T.; Shah, N.P. Proteolytic activity of dairy lactic acid bacteria and probiotics as determinant of growth and in vitro angiotensin-converting enzyme inhibitory activity in fermented milk (2007), Lait, 87, 21-38.
[Juarez-Montiel 2014] Juarez-Montiel, M.; Ibarra, J.A.; Chavez-Camarillo, G.; Hernandez-Rodriguez, C.; Villa-Tanaca, L. Molecular cloning and heterologous expression in Pichia pastoris of X-prolyl-dipeptidyl aminopeptidase from basidiomycete Ustilago maydis (2014), Appl. Biochem. Biotechnol., 172, 2530-2539.
[Stressler 2014] Stressler, T.; Eisele, T.; Kranz, B.; Fischer, L. PepX from Lactobacillus helveticus: Automated multi-step purification and determination of kinetic parameters with original tripeptide substrates (2014), J. Mol. Catal. B, 108, 103-110.
[Stressler 2013] Stressler, T.; Eisele, T.; Schlayer, M.; Lutz-Wahl, S.; Fischer, L. Characterization of the recombinant exopeptidases PepX and PepN from Lactobacillus helveticus ATCC 12046 important for food protein hydrolysis (2013), PLoS ONE, 8, e70055.
[Stressler 2015] Stressler, T.; Ewert, J.; Eisele, T.; Fischer, L. Cross-linked enzyme aggregates (CLEAs) of PepX and PepN - production, partial characterization and application of combi-CLEAs for milk protein hydrolysis (2015), Biocatal. Agricult. Biotechnol., 4, 752-760 .
[Braun 2017] Braun, C.; Ewert, J.; Stressler, T. Characterization of cross-linked enzyme aggregates (CLEAs) of the fusion protein FUS-PepN_PepX and their application for milk protein hydrolysis (2017), Eur. Food Res. Technol., 243, 1815-1828 .
[Stressler 2019] Stressler, T.; Eisele, T.; Ewert, J.; Kranz, B.; Fischer, L. Proving the synergistic effect of Alcalase, PepX and PepN during casein hydrolysis by complete degradation of the released opioid precursor peptide VYPFPGPIPN (2019), Eur. Food Res. Technol., 245, 61-71 .
[De 2016] De, A.; Lupidi, G.; Petrelli, D.; Vitali, L. Molecular cloning and biochemical characterization of Xaa-Pro dipeptidyl-peptidase from Streptococcus mutans and its inhibition by anti-human DPP IV drugs (2016), FEMS Microbiol. Lett., 363, fnw066 .
[Miyabe 2015] Miyabe, R.; Takahashi, Y.; Matsufuji, H.; Ogihara, J.; Ito, K.; Kawai, Y.; Masuda, T.; Suzuki, K.; Oda, M. Purification and partial characterization of an X-prolyl-dipeptidyl aminopeptidase from lactobacillus gasseri me-284 (2015), Food Sci. Technol. Res., 21, 445-451 .
[Hafeez 2019] Hafeez, Z.; Cakir-Kiefer, C.; Lecomte, X.; Miclo, L.; Dary-Mourot, A. The X-prolyl dipeptidyl-peptidase PepX of Streptococcus thermophilus initially described as intracellular is also responsible for peptidase extracellular activity (2019), J. Dairy Sci., 102, 113-123 .
[STressler 2014] STressler, T.; Eisele, T.; Kranz, B.; Fischer, L. PepX from Lactobacillus helveticus Automated multi-step purification and determination of kinetic parameters with original tripeptide substrates (2014), J. Mol. Catal. B, 108, 103-110 .
[Uestuen-Aytekin 2016] Uestuen-Aytekin, O.e.; Arisoy, S.; Aytekin, A.O.e.; Yildiz, E. Statistical optimization of cell disruption techniques for releasing intracellular X-prolyl dipeptidyl aminopeptidase from Lactococcus lactis spp. lactis (2016), Ultrason. Sonochem., 29, 163-171 .